nicotinate degradation III (MetaCyc pathway; reactions matched in BKMS-react)

- 6-hydroxynicotinate reductase (EC 1.3.7.1): 6-oxo-1,4,5,6-tetrahydronicotinate + oxidized ferredoxin = 6-hydroxynicotinate + reduced ferredoxin + 2 H+
   note: natural substrates, generic, protein
   ids: KEGG R03164; MetaCyc 6-HYDROXYNICOTINATE-REDUCTASE-RXN; BRENDA BR36846
- enamidase (EC 3.5.2.18): 6-oxo-1,4,5,6-tetrahydronicotinate + 2 H2O = 2-formylglutarate + NH3
   note: natural substrates
   ids: KEGG R07984; MetaCyc 3.5.2.18-RXN; BRENDA BR48770
- oxaloacetase (EC 3.7.1.1); isocitrate lyase (EC 4.1.3.1) [Saccharomyces cerevisiae S288C ICL1; Escherichia coli K-12 aceA; Arabidopsis thaliana ICL]; 2,3-Dimethylmalate lyase (EC 4.1.3.32): (2R,3S)-2,3-dimethylmalate = propanoate + pyruvate
   note: natural substrates
   ids: KEGG R01355; MetaCyc 23-DIMETHYLMALATE-LYASE-RXN; BRENDA BR391,BS1884
- dimethylmaleate hydratase (EC 4.2.1.85): (2R,3S)-2,3-dimethylmalate = dimethylmaleate + H2O
   note: natural substrates
   ids: KEGG R03069; MetaCyc DIMETHYLMALEATE-HYDRATASE-RXN; BRENDA BR48334
- methylitaconate DELTA-isomerase (EC 5.3.3.6): methylitaconate = 2,3-dimethylmaleate
   note: natural substrates
   ids: KEGG R03070; MetaCyc METHYLITACONATE-DELTA-ISOMERASE-RXN; BRENDA BR4
- nicotinate dehydrogenase (EC 1.17.1.5): nicotinate + H2O + NADP+ = 6-hydroxynicotinate + NADPH + H+
   note: natural substrates
   ids: KEGG R01720; MetaCyc RXN-7637; BRENDA BR48018
- 2-hydroxymethylglutarate dehydrogenase (EC 1.1.1.291): (S)-2-hydroxymethylglutarate + NAD+ = 2-formylglutarate + NADH + H+
   note: natural substrates
   ids: KEGG R07985; MetaCyc 1.1.1.291-RXN; SABIO-RK 14710; BRENDA BR48766
- no enzyme assigned: (S)-2-(Hydroxymethyl)glutarate <=> 2-Methyleneglutarate + H2O
   note: enzyme not yet characterized; natural substrates
   ids: KEGG R07986; MetaCyc RXN-7640
- 2-methyleneglutarate mutase (EC 5.4.99.4): 2-Methyleneglutarate = 2-methylene-3-methylsuccinate
   note: natural substrates
   ids: KEGG R03908; MetaCyc 2-METHYLENEGLUTARATE-MUTASE-RXN; BRENDA BR251,BS368784
Gene names in square brackets are Swiss-Prot proteins with that EC number.